Reaction: O2 + Methyl syringate <-> 2 H2O + Oxidized donor (SABIO-RK)

Bacillus subtilis: laccase (EC 1.10.3.2), cotA (P07788). Source: Methyl syringate: an efficient phenolic mediator for bacterial and fungal laccases (PMID 22995168).
  Methyl syringate + O2 => H2O + Oxidized donor; cofactor Cu2+; rate law Michaelis-Menten; recombinant; pH 9, 37 °C; Km(Methyl syringate) 0.006 ± 0.0015 M, kcat 1 ± 0.2 s^-1, concentration(Methyl syringate) 0.0001 to 0.01 M, Vmax 1.667e-05 ± 1.667e-06 mol s^-1 g^-1, kcat/Km(Methyl syringate) 200 M^-1 s^-1
Trametes versicolor: laccase (EC 1.10.3.2), LCC2 (Q12718). Source: Methyl syringate: an efficient phenolic mediator for bacterial and fungal laccases (PMID 22995168).
  Methyl syringate + O2 => Oxidized donor + H2O; cofactor Cu2+; rate law Michaelis-Menten; pH 4, 37 °C; concentration(Methyl syringate) 0.0001 to 0.01 M, kcat 46 ± 0.4 s^-1, Km(Methyl syringate) 0.0009 ± 0.0001 M, Vmax 0.0007333 ± 1.5e-05 mol s^-1 g^-1, kcat/Km(Methyl syringate) 5.2e+04 M^-1 s^-1